Biosynthesis of wollamide A, wollamide B, desotamide A in Streptomyces sp. MST-110588

Organism: Streptomyces sp. MST-110588 (NCBI taxon 2833628)
Biosynthetic class: NRPS, Type I (thioesterases WolJ; release by macrolactonization)
Locus: CP074380.1, positions 4622717-4680309. Evidence linking the locus to the compound: Gene expression correlated with compound production [PMID 35715397, doi:10.1038/s41467-022-30950-z]
Annotation: completeness complete, quality questionable, entry pending.

Compounds
wollamide A: C38H59N9O7, 753.4500 Da; class Depsipeptide, Macrocyclic; SMILES O=C([C@H](CC(C)C)NC([C@H](CC1=CNC2=C1C=CC=C2)NC3=O)=O)N[C@H](CC(C)C)C(N[C@@H]([C@@H](C)CC)C(N[C@@H](CC(N)=O)C(N[C@@H]3CCCN)=O)=O)=O; bioactivity: anti-Gram-positive; structure evidence: Experimental values match with authentic standard [doi:10.1038/s41467-022-30950-z, doi:10.1128/aac.01773-18]; database ids npatlas:NPA018690
wollamide B: C37H57N9O7, 739.4400 Da; class Depsipeptide, Macrocyclic; SMILES O=C([C@H](CC(C)C)NC([C@H](CC1=CNC2=C1C=CC=C2)NC3=O)=O)N[C@H](CC(C)C)C(N[C@@H](C(C)C)C(N[C@@H](CC(N)=O)C(N[C@@H]3CCCN)=O)=O)=O; bioactivity: anti-Gram-positive; structure evidence: MS/MS [doi:10.1038/s41467-022-30950-z, doi:10.1128/aac.01773-18]; database ids npatlas:NPA003885
desotamide A: C35H52N8O7, 696.8500 Da; class Depsipeptide, Lipopeptide; SMILES O=C([C@H](CC(C)C)NC([C@H](CC1=CNC2=C1C=CC=C2)NC3=O)=O)N[C@H](CC(C)C)C(N[C@@H]([C@@H](C)CC)C(N[C@@H](CC(N)=O)C(NC3)=O)=O)=O; bioactivity: antibacterial; structure evidence: Experimental values match with authentic standard [doi:10.1038/s41467-022-30950-z, doi:10.1128/aac.01773-18]; database ids npatlas:NPA009014

Genes, in cluster order
KGS77_20240 (UNO41469.1; 185 aa, + strand): ATP-binding cassette domain-containing protein. predicted role: transport
KGS77_20245 (UNO41470.1; 262 aa, - strand): ABC transporter. predicted role: biosynthetic, additional; domain order Thioesterase
WolP (KGS77_20250, UNO41471.1; 137 aa, + strand): thioesterase
WolO (KGS77_20255, UNO41472.1; 222 aa, - strand): hypothetical protein. predicted role: regulatory
WolN (KGS77_20260, UNO41473.1; 403 aa, - strand): LuxR family transcriptional regulator. predicted role: regulatory
WolM (KGS77_20265, UNO41474.1; 272 aa, + strand): sensor histidine kinase. predicted role: transport
WolL (KGS77_20270, UNO44068.1; 879 aa, + strand): putative ABC transport system ATP-binding protein
WolK (KGS77_20275, UNO41475.1; 139 aa, + strand): ABC transporter permease
WolX (KGS77_20280, UNO41476.1; 459 aa, + strand): hypothetical protein. predicted role: biosynthetic, additional
WolJ (KGS77_20285, UNO41477.1; 1238 aa, + strand): DsaJ. predicted role: biosynthetic; domain order AMP-binding - PCP - Condensation_LCL
KGS77_20290 (528 aa, + strand): non-ribosomal peptide synthetase. predicted role: biosynthetic, additional; domain order PCP - Epimerization - TIGR01720
KGS77_20295 (538 aa, + strand): amino acid adenylation domain-containing protein. predicted role: biosynthetic, additional; domain order AMP-binding
KGS77_20300 (538 aa, + strand): non-ribosomal peptide synthetase. predicted role: biosynthetic, additional; domain order Epimerization - TIGR01720
WolI (KGS77_20305, UNO44069.1; 642 aa, + strand): amino acid adenylation domain-containing protein. predicted role: biosynthetic, additional; domain order AMP-binding - PCP
WolH (KGS77_20310, UNO41478.1; 2641 aa, + strand): NRPS. predicted role: biosynthetic; domain order Condensation_LCL - AMP-binding - PCP - Condensation_LCL - AMP-binding - PCP - Epimerization - TIGR01720
WolG2 (KGS77_20315, UNO41479.1; 69 aa, + strand): DsaG. predicted role: biosynthetic, additional
WolF2 (KGS77_20320, UNO41480.1; 126 aa, + strand): MbtH protein. predicted role: biosynthetic, additional; domains PF07366
WolE (KGS77_20325, UNO41481.1; 2634 aa, + strand): nuclear transport factor 2 family protein. predicted role: biosynthetic; domain order Condensation_LCL - AMP-binding - PCP - Condensation_LCL - AMP-binding - PCP - Epimerization - TIGR01720
WolG1 (KGS77_20330, UNO41482.1; 83 aa, + strand): DsaG. predicted role: biosynthetic, additional
WolF1 (KGS77_20335, UNO41483.1; 389 aa, + strand): MbtH protein. domain order Aminotran_4; EC 2.6.1.42
WolD (KGS77_20340, UNO41484.1; 167 aa, + strand): DsaD
WolC (KGS77_20345, UNO41485.1; 284 aa, + strand): YbaK/prolyl-tRNA synthetase associated domain-containing protein
WolW (KGS77_20350, UNO41486.1; 263 aa, + strand): amidinotransferase. EC 4.1.1.48
WolB (KGS77_20355, UNO41487.1; 352 aa, - strand): indole-3-glycerol phosphate synthase TrpC. EC 2.4.2.18
WolU (KGS77_20360, UNO41488.1; 473 aa, + strand): PLP-dependent aminotransferase family protein. predicted role: biosynthetic, additional; domain order Aminotran_1_2
WolT (KGS77_20365, UNO44070.1; 188 aa, - strand): aminodeoxychorismate/anthranilate synthase component II. predicted role: biosynthetic, additional
WolS (KGS77_20370, UNO41489.1; 548 aa, - strand): anthranilate synthase component I family protein. predicted role: biosynthetic, additional
WolR (KGS77_20375, UNO41490.1; 447 aa, + strand): phospho-2-dehydro-3-deoxyheptonate aldolase. EC 2.5.1.54
WolA (KGS77_20380, UNO41491.1; 265 aa, + strand): DsaA
KGS77_20385 (UNO41492.1; 105 aa, - strand): DUF4190 domain-containing protein
KGS77_20390 (UNO41493.1; 54 aa, - strand): hypothetical protein
KGS77_20395 (416 aa, - strand): M6 family metalloprotease domain-containing protein

References: PMID 35715397, doi:10.1038/s41467-022-30950-z, doi:10.1128/aac.01773-18, doi:10.1021/ol502472c, doi:10.1021/np500399v